MNXR195069: pyruvate dehydrogenase (acetyl-transferring)

Reaction: Enzyme-inhibitor complex (MNXM1099741) = PDHc E1 (MNXM1137378) + Thiamine 2-thiothiazolone pyrophosphate (MNXM1137379)
Not balanced or not checked.
Compounds:
- Enzyme-inhibitor complex (MNXM1099741; sabiorkM:30233)
- PDHc E1 (MNXM1137378; sabiorkM:31829)
- Thiamine 2-thiothiazolone pyrophosphate (MNXM1137379; sabiorkM:31830)
EC numbers: 1.2.4.1 (pyruvate dehydrogenase (acetyl-transferring))

The same reaction in each source database:
- SABIO-RK 15671: PDHc E1 + Thiamine 2-thiothiazolone pyrophosphate = Enzyme-inhibitor complex
